# Ino80p complex
Organism: Saccharomyces cerevisiae S288C
Source: CYC2008 curated catalogue

Subunits:
ACT1
ARP4
ARP5
ARP8
IES1
IES3
IES4
INO80
NHP10
RVB1
RVB2
TAF14

Method: Affinity Capture-Western,Affinity Capture-MS
References: PMID 10952318